Deacetylipecoside <=> Demethylalangiside
KEGG reaction R05887

[Equation]
Deacetylipecoside <=> Demethylalangiside

[Compounds]
- Deacetylipecoside (C07307, C25H33NO11)
- Demethylalangiside (C11813, C24H29NO10)

[Substrate-product pairs]
- Deacetylipecoside / Demethylalangiside (RC02014)

[Pathways]
- Isoquinoline alkaloid biosynthesis (map00950)

[Comment]
- spontaneous (following 4.3.3.4 or R05749)
